# cytochrome P450 family 35
KEGG ortholog K17957
Symbol: CYP35

## Functional classification
* KEGG Orthology (KO) > Brite Hierarchies > Protein families: metabolism > Cytochrome P450
* Cytochrome P450 > Cytochrome P450, animal type > CYP35 family

## Genes in model organisms
* Caenorhabditis elegans (nematode): cyp-35A1, cyp-35A2, cyp-35C1, cyp-35A4, cyp-35D1, cyp-35B3, cyp-35B2, cyp-35B1, cyp-35A5, cyp-35A3

## References
* Nelson DR. Metazoan cytochrome P450 evolution. Comp Biochem Physiol C Pharmacol Toxicol Endocrinol 121:15-22 (1998) PMID:9972448
